Protein lipoylation via endogenous pathway in Shewanella loihica (strain ATCC BAA-1088 / PV-4)

Class: Protein modification

Sub-pathway: protein N(6)-(lipoyl)lysine from octanoyl-[acyl-carrier-protein]
Step 1 of 2: Octanoyltransferase, gene lipB (Shew_2941), UniProt A3QH59, EC 2.3.1.181
  octanoyl-[ACP] + L-lysyl-[protein] = N(6)-octanoyl-L-lysyl-[protein] + holo-[ACP] + H(+) [RHEA:17665]
  Location: Cytoplasm
  Evidence for the pathway: by sequence model
Step 2 of 2: Lipoyl synthase, gene lipA (Shew_2942), UniProt A3QH60, EC 2.8.1.8
  [[Fe-S] cluster scaffold protein carrying a second [4Fe-4S](2+) cluster] + N(6)-octanoyl-L-lysyl-[protein] + 2 oxidized [2Fe-2S]-[ferredoxin] + 2 S-adenosyl-L-methionine + 4 H(+) = [[Fe-S] cluster scaffold protein] + N(6)-[(R)-dihydrolipoyl]-L-lysyl-[protein] + 4 Fe(3+) + 2 hydrogen sulfide + 2 5'-deoxyadenosine + 2 L-methionine + 2 reduced [2Fe-2S]-[ferredoxin] [RHEA:16585]
  Cofactors: [4Fe-4S] cluster
  Location: Cytoplasm
  Function: Catalyzes the radical-mediated insertion of two sulfur atoms into the C-6 and C-8 positions of the octanoyl moiety bound to the lipoyl domains of lipoate-dependent enzymes, thereby converting the octanoylated domains into lipoylated derivatives.
  Evidence for the pathway: by sequence model
